Regulon: Rex regulon
Organism: Thermotoga petrophila RKU-1
Source: RegPrecise 3
Regulator type: Transcription factor
Regulation mode: repressor
Size: 40 genes in 13 operons
Method: comparative genomics reconstruction; positions are relative to the first gene's start codon
Biological process: Energy metabolism
Effector: NADH
Regulator family: Rex
Regulator locus tag: Tpet_0756
Regulog: Rex - Thermotogales

Regulated operons:
- TM0983-TM0982-TM0981-TM0980-TM0979. Sites: ATGTTATCATTTTCACAA at -62 (score 4.7); TTGAGATTTTTTTCACAA at -41 (score 5.1). Genes: TM0983 (Tpet_1758): conserved hypothetical protein, SirA family; TM0982 (Tpet_1759): protein of unknown function DUF395 YeeE/YedE; TM0981 (Tpet_1760): DsrE family protein; TM0980 (Tpet_1761): uncharacterized protein involved in the oxidation of intracellular sulfur-like protein; TM0979 (Tpet_1762): DsrH family protein.
- gldA. Site: TCGTGAAAAATTTAACAA at -52 (score 5.5). Genes: gldA (Tpet_0498): Glycerol dehydrogenase (EC 1.1.1.6).
- TM1586-gckA. Site: GAGTAAAATATTTCACAA at -177 (score 4.9). Genes: TM1586 (Tpet_1206): Putative oxidoreductase, COG0778; gckA (Tpet_1207): D-glycerate 2-kinase (EC 2.7.1.-), GK-II family.
- sat-hpr. Site: TAGTTAAAAAAATAACAA at -47 (score 5.1). Genes: sat (Tpet_1383): Serine aminotransferase (EC 2.6.5.1); hpr (Tpet_1382): Hydroxypyruvate reductase (EC 1.1.1.81).
- adhA. Sites: GTGAGAAAATTTTCACAA at -217 (score 5); TTGTTATGAAATTCACAA at -193 (score 4.7). Genes: adhA (Tpet_0563): Alcohol dehydrogenase (EC 1.1.1.1), Fe-dependent.
- cas6-csx1-cas10-csm2-csm3-csm4-csm5-TM1806. Site: ATGATAAAATTATCACAA at -40 (score 4.9). Genes: cas6 (Tpet_1099): CRISPR/Cas system-associated RAMP superfamily protein Cas6; csx1 (Tpet_1098): CRISPR/Cas system-associated protein Csx1; cas10 (Tpet_1097): CRISPR/Cas system-associated protein Cas10; csm2 (Tpet_1096): CRISPR/Cas system-associated protein Csm2; csm3 (Tpet_1095): CRISPR/Cas system-associated RAMP superfamily protein Csm3; csm4 (Tpet_1094): CRISPR/Cas system-associated RAMP superfamily protein Csm4; csm5 (Tpet_1093): CRISPR/Cas system-associated RAMP superfamily protein Csm5; TM1806 (Tpet_1092): hypothetical protein.
- noxE. Site: TCGTGAAAAAATTCTCTT at -32 (score 4.8). Genes: noxE (Tpet_0530): NADH oxidase (EC 1.6.99.3).
- hycD. Site: TTGAGAAATTTATCACAA at -54 (score 5.3). Genes: hycD (Tpet_0723): NAD-reducing Fe-hydrogenase, subunit HycD (EC 1.12.7.2).
- TM1420-TM1421-TM1423-hydC-hydB-hydA-rex1. Site: TaGTGAAAAaTaTaACgt at -69 (score 5). Genes: TM1420 (Tpet_1372): Fe-hydrogenase, thioredoxin subunit, 2Fe-2S cluster binding protein; TM1421 (Tpet_1371): Fe-hydrogenase, 2Fe-2S iron-sulfur cluster binding protein; TM1423 (Tpet_1370): predicted protein serine/threonine phosphatase; hydC (Tpet_1369): Fe-hydrogenase, gamma subunit, FeS cluster containing; hydB (Tpet_1368): Fe-hydrogenase, beta subunit, FeS cluster, FMN, NAD(P)H dehydrogenase activity; hydA (Tpet_1367): Fe-hydrogenase, alpha subunit, FeS cluster, hydrogenase activity; rex1 (Tpet_1366): Redox sensitive transcriptional regulator paralog, Rex family.
- dnaX-TM0687-gap-pgk-tpi. Site: TAGTTATTTTTTTCACGA at -104 (score 5.1). Genes: dnaX (Tpet_0245): DNA polymerase III subunits gamma and tau; TM0687 (Tpet_0244): conserved probable DNA binding protein, similar to YbaB family; gap (Tpet_0243): NAD-dependent glyceraldehyde-3-phosphate dehydrogenase (EC 1.2.1.12); pgk (Tpet_0242): Phosphoglycerate kinase (EC 2.7.2.3); tpi (Tpet_0241): Triosephosphate isomerase (EC 5.3.1.1).
- hycE-hycF. Site: TTGTGAAATTTTTGACGA at -30 (score 5.3). Genes: hycE (Tpet_0697): NAD-reducing Fe-hydrogenase, subunit HycE (EC 1.12.7.2); hycF (Tpet_0696): NAD-reducing Fe-hydrogenase, subunit HycF (EC 1.12.7.2).
- hycA-hycB-hycC-TM0009. Sites: ATGTGAAAAAAATATCAG at -69 (score 4.3); TTGTGAAAAAATTCCCGA at -44 (score 5). Genes: hycA (Tpet_0911): NAD-reducing Fe-hydrogenase, subunit HycA (EC 1.12.7.2); hycB (Tpet_0912): NAD-reducing Fe-hydrogenase, subunit HycB (EC 1.12.7.2); hycC (Tpet_0913): NAD-reducing Fe-hydrogenase, subunit HycC (EC 1.12.7.2); TM0009 (Tpet_0914): rubrerythrin.
- TM0179. Site: TTGTTATAATAGTAACAA at -30 (score 4.6). Genes: TM0179 (Tpet_0745): hypothetical protein.
